guanosine-3',5'-bis(diphosphate) 3'-diphosphohydrolase
KEGG reaction R00336

## Equation
Guanosine 3',5'-bis(diphosphate) + H2O <=> GDP + Diphosphate

## Compounds
  H2O (C00001, H2O)
  Diphosphate (C00013, H4P2O7)
  GDP (C00035, C10H15N5O11P2)
  Guanosine 3',5'-bis(diphosphate) (C01228, C10H17N5O17P4)

## Substrate-product pairs
  GDP / Guanosine 3',5'-bis(diphosphate) (RC00078)

## Pathways
  Purine metabolism (map00230)
  Metabolic pathways (map01100)

## Enzymes
  guanosine-3',5'-bis(diphosphate) 3'-diphosphatase (EC 3.1.7.2)

## Orthologs
  GTP diphosphokinase / guanosine-3',5'-bis(diphosphate) 3'-diphosphatase (spoT, K01139): human HDDC3; E. coli spoT
  guanosine-3',5'-bis(diphosphate) 3'-pyrophosphohydrolase (HDDC3, K21138): human HDDC3

## Cross-references
  RHEA: 14256
